Carbohydrate degradation in Trichoderma reesei (strain QM6a) (Filamentous fungus) (Hypocrea jecorina)

Class: Carbohydrate degradation

Member: L-xylo-3-hexulose reductase, gene lxr4, UniProt G0RNA2, EC 1.1.1.-
  D-sorbitol + NADP(+) = L-xylo-3-hexulose + NADPH + H(+) [RHEA:51552] PMID:22654107
  Evidence for the pathway: curator inference
